CDX4 (caudal type homeobox 4)
Signalling relations curated in SPIKE. Organism: Homo sapiens.

Upstream: CDX2 activates (+) CDX4 by transcription regulation [Savory 2011, PMID 20933081]
Upstream: LEF/TCFs activates (+) CDX4 by transcription regulation [Savory 2011, PMID 20933081]